Regulated signal pathways and transcription factors of NCX1 in digestive diseases
Roles of Na+/Ca2+ exchanger 1 in digestive system physiology and pathophysiology. Qiu-Shi Liao, et al. World J Gastroenterol. 2019 Jan 21;25(3):287-299. PMC6343099, F2

The regulated signal pathways and transcription factors of NCX1 in digestive diseases. Transforming growth factor-β (TGF-β) stimulates the activation of PLC-IP3 and Ca2+ release from the endoplasmic reticulum, which activates TRPC1 and the reverse mode of NCX1 resulting in Ca2+ influx, and the increase of Ca2+ mediates cell motility directly or indirectly via activation of Ca2+-dependent PKC in pancreatic cancer. Cerulein activates NCX1 and induces activation of inflammatory factors TNF-α and IL-6 and the downstream NK-κB pathway in pancreatic cells. TGF-β can upregulate the expression of NCX1 and TRPC6 and activate the downstream SMAD pathway to regulate the migration and invasion of hepatocellular carcinoma cells.

Text mining of the figure suggests these Homo sapiens genes: TRPC1, TRPC6, SMAD3, SMAD4
Text mining of the figure suggests these Mus musculus genes: Trpc1, Trpc6, Smad3, Smad4, Myc, pc, pk
